PLA2G7
Organism: Homo sapiens
Identifier: Q13093
Protein name: Platelet-activating factor acetylhydrolase

Regulation collected from pathway and interaction resources:
1. Signalling regulators without a cited paper, each acts on PLA2G7: ATM [SPIKE]
2. Signalling regulators without a cited paper, each inhibits PLA2G7: CSF2, CXCL8 [Wang]
3. MECP2 (Methyl-CpG-binding protein 2) represses transcription of PLA2G7 [GOA; PMID 25722434]
4. NFE2L3 (Nuclear factor erythroid 2-related factor 3) induces transcription of PLA2G7 [ExTRI, NTNU.Curated, SIGNOR; PMID 22247257]

Intercellular roles and location: extracellular, intracellular, receptor, secreted, secreted enzyme